Calcium efflux and unproperly folded protein accumulation are the main motivations of ERS
Beyond Epilepsy Control: Repurposing Antiepileptic Drugs in Central Nervous System Tumor Therapy. Haochen Zhao, et al. Cells. 2026 Mar;15(5). PMC12984196, F6

Calcium efflux and unproperly folded protein accumulation are the main motivations of ERS. To regain homeostasis of calcium and protein, UPR pathways (PERK-eIF2α pathway, IRE1-XBP1 pathway and ATF6 pathway) are activated. By promoting excess ERS and disrupting UPR pathways, AEDs divert tumor cells into apoptosis signaling. Abbreviations: CBD, Cannabidiol; VPA, Valproic acid; TRPV, Transient receptor potential vanilloid; BiP, Binding immunoglobulin protein; PERK, Protein kinase-like endoplasmic reticulum kinase; eIF2α, eukaryotic initiation factor 2α; ATF4, Activating transcription factor 4; CHOP, C/EBP homologous protein; IRE1, Inositol requiring enzyme-1; XBP1, X-Box binding protein 1; ERAD, Endoplasmic reticulum-associated degradation; ATF6, Activating transcription factor 6; UPR, Unfolded protein response

Text mining of the figure suggests these Homo sapiens genes: TRPV1, TRPV2, TRPV4, EIF2A, XBP1, ATF4, ATF6
